L-methionine biosynthesis II (plants)

6 reactions in ModelSEED biochemistry, ordered through shared intermediates.

1. ATP:L-homoserine O-phosphotransferase (rxn01300): ATP + L-Homoserine <=> ADP + H+ + O-Phospho-L-homoserine. EC 2.7.1.39
2. CYSPH-RXN.c (rxn19343): L-Cysteine + O-Phospho-L-homoserine => Phosphate + L-Cystathionine. EC 2.5.1.-
3. unnamed reaction (rxn42332): L-Cystathionine <=> Homocysteine + Dehydroalanine
4. tetrahydropteroyltriglutamate methyltransferase (rxn19900): Homocysteine + 5-Methyltetrahydropteroyltri-L-glutamate => L-Methionine + tetrahydropteroyl tri-L-glutamate. EC 2.1.1.14
5. unnamed reaction (rxn44493): NH3 + Pyruvate => H2O + 2-iminopropanoate
6. unnamed reaction (rxn41492): Dehydroalanine <=> 2-iminopropanoate. dG'0 0.0 +/- 0.0 kcal/mol (eQuilibrator)

Classes: L-methionine De Novo Biosynthesis; L-methionine Biosynthesis; Proteinogenic Amino Acid Biosynthesis; Amino Acid Biosynthesis

Contained in: superpathway of L-lysine, L-threonine and L-methionine biosynthesis II